BMP2K (Homo sapiens): relations recorded in PhosphoSitePlus

BMP2K controls phosphorylation of AP2M1 [PMID 11877457, 16498080, 18158287, 18691976, 19664994, 19690332 and 17 more]; CLINT1 [PMID 19276368, 19901323, 21712546, 21983960, 23312004, 23749302 and 2 more].